Pathway figure: ERAD regulation of cholesterol metabolism
Paper: Endoplasmic Reticulum–Associated Degradation and Lipid Homeostasis. Julian Stevenson, et al. Annu Rev Nutr. 2016 Jul 17;36:511-542. PMC6268005, F2
Possible Homo sapiens genes, matched automatically to the figure's text: HMGCR, UBIAD1, UBE2G2, VCP
Possible Mus musculus genes, matched automatically to the figure's text: Hmgcr, Ubiad1, Ube2g2, Vcp

Caption: ERAD regulation of cholesterol metabolism. (a) Schematic of the cholesterol synthesis pathway with the points of ERAD-mediated regulation indicated. Regulated enzymes are shown in blue boxes and ERAD machinery in red boxes. (b) In the presence of sterols, Insigs recruit HMGCR to the gp78 and Trc8 complexes for degradation. For simplicity, only gp78 is illustrated. Sterols also stimulate the interaction of HMGCR with UBIAD1, which impairs the dislocation of a portion of HMGCR. Geranylgeranyl-PP binding releases UBIAD1 from the degradation complex, promoting HMGCR dislocation and degradation. The released UBIAD1 traffics to the Golgi complex. (c) Cholesterol induces MARCH6 degradation of squalene monooxygenase, whereas unsaturated FAs stabilize it. Abbreviations: ERAD, endoplasmic reticulum-associated degradation; FA, fatty acid; uFA, unsaturated fatty acid; gp78, glycoprotein 78; HMGCR, 3-hydroxy-3-methylglutaryl-coenzyme A reductase; Insig, insulin-induced gene protein; MARCH6, membrane-associated RING finger protein 6; PP, pyrophosphate; Trc8, translocation in renal carcinoma on chromosome 8 protein; UBIAD1, UbiA prenyltransferase domain–containing protein 1.
